PDE4DIP: innate immunity interactions
Curated in InnateDB. Organism: Homo sapiens.

- BYSL interacts with PDE4DIP (physical association). two hybrid, PMID 25416956
- Complex of 10 interactors (physical association). anti tag coimmunoprecipitation, epithelial cell, embryonic kidney cell line, PMID 22792062
- Complex of 14 interactors (physical association). anti tag coimmunoprecipitation, epithelial cell, embryonic kidney cell line, PMID 22792062
- PDE4DIP interacts with ELAVL1 (physical association; PDE4DIP rna). anti bait coimmunoprecipitation, epithelial cell, cervical cancer cell line, PMID 19322201
- PDE4DIP physically interacts with TRAF4 (physical interaction). two hybrid, PMID 16969126
- RNF2 interacts with PDE4DIP (physical association). anti bait coimmunoprecipitation, epithelial cell, prostate gland, PMID 24457600; affinity chromatography technology, PMID 24457600